An enzyme

This enzyme is Deleted entry.
EC 1.1.3.31
Class: Oxidoreductases > Acting on the CH-OH group of donors > With oxygen as acceptor

[Comment]
- Deleted entry: methanol oxidase. Cannot be distinguished from EC 1.1.3.13, alcohol oxidase

[History]
- EC 1.1.3.31 created 1992, deleted 2003
